Organism: Mus musculus

Receptors in cell-cell communication lists:
- Nrxn1 (Neurexin-1): listed by Baccin 2020, Cain 2020, OmniPath ligrecextra, Skelly 2018; membrane ligand; curators' verdict: not expressed; PMID 8901523

Ligand: Rph3a
Protein name: Rabphilin-3A